Text mining of the figure suggests these Homo sapiens genes: CD36, PPARA, FABP1

Caption: Ceramides shift cellular fuel preference toward lipids. Ceramides inhibit glucose uptake and utilization while promoting fatty acid uptake, storage, and oxidation. This reprogramming favors lipid-based metabolism at the expense of glucose-driven energy production, contributing to metabolic inflexibility. Abbreviations include the following: (1) AKT (protein kinase B): A central node in insulin signaling that promotes glucose uptake, glycogen synthesis, and cell survival. (2) Protein phosphatase 2A (PP2A): a serine/threonine phosphatase activated by ceramides; dephosphorylates and inactivates AKT. (3) (Protein kinase C-ζ (PKCζ): atypical PKC isoform activated by ceramides; impairs insulin signaling by interfering with AKT activation and GLUT4 translocation. (4) Peroxisome proliferator–activated receptor alpha (PPARα): a nuclear receptor that regulates genes involved in fatty acid oxidation, ketogenesis, and lipid transport; activated under fasting and lipid-rich conditions. Sphingolipids have been implicated as potential agonists. (5) Hormone-sensitive lipase (HSL): cytosolic lipase that translocates to lipid droplets to hydrolyze stored triacylglycerols into free fatty acids and glycerol; regulated by phosphorylation in response to catecholamines and insulin. (6) Sterol regulatory element-binding protein (SREBP): transcription factor family that governs lipid synthesis; SREBP1 drives fatty acid and triglyceride synthesis, while SREBP2 controls cholesterol biosynthesis. (7) Fatty acid–binding protein 1 (FABP1): cytosolic chaperone that binds long-chain fatty acids and facilitates their intracellular transport, especially in hepatocytes. (8) Carnitine palmitoyltransferase 1 (CPT1): rate-limiting enzyme in mitochondrial fatty acid import and oxidation; transfers acyl groups to carnitine at the outer mitochondrial membrane. (9) CD36 (fatty acid translocase): membrane protein that facilitates the transfer of long-chain fatty acids through the bilayer. (10) Glucose transporter type 4 (GLUT4): insulin-responsive glucose transporter in adipose tissue and skeletal muscle; ceramide accumulation impairs its translocation to the plasma membrane. (11) Tricarboxylic acid cycle (TCA cycle): central mitochondrial pathway that oxidizes acetyl-CoA to generate NADH, FADH2, and ATP precursors; replenished by anaplerotic substrates such as pyruvate and glutamine. (12) Alpha-ketoglutarate (α-KG): a TCA cycle intermediate produced from isocitrate and converted to succinyl-CoA
Paper: Detergents without a drain: the evolutionary logic (and liability) of sphingolipids. Scott A. Summers, et al. J Lipid Res. 2026 Mar;67(3). PMC12993136, F4
Pathway figure: Ceramides shift cellular fuel preference toward lipids
